A KEGG ortholog group

Pathways
  Neuroactive ligand-receptor interaction (map04080)

Functional classification
  KEGG Orthology (KO) > Brite Hierarchies > Protein families: signaling and cellular processes > Cytokines and neuropeptides
  Cytokines and neuropeptides > Neuropeptides > GPCR binding

Name of this ortholog: pro-FMRFamide-related neuropeptide VF
KEGG ortholog K25692
Symbol: NPVF

Genes in model organisms
  Homo sapiens (human): NPVF
  Mus musculus (house mouse): Npvf
  Rattus norvegicus (rat): Npvf
  Danio rerio (zebrafish): npvf

References
  Hinuma S et al. New neuropeptides containing carboxy-terminal RFamide and their receptor in mammals. Nat Cell Biol 2:703-8 (2000) doi:10.1038/35036326
  Ubuka T et al. Identification of human GnIH homologs, RFRP-1 and RFRP-3, and the cognate receptor, GPR147 in the human hypothalamic pituitary axis. PLoS One 4:e8400 (2009) doi:10.1371/journal.pone.0008400
